MNXR153548: Fe(III)hydroxamate reductase

Reaction: FADH2 (MNXM1105762) + 2 Fe(III)hydroxamate (MNXM738412) = FAD (MNXM1364149) + 2 Fe(2+) (MNXM1370983) + 2 Fe(III)hydoxamate, unloaded (MNXM90823)
Not balanced or not checked.

The same reaction in each source database:
- BiGG FE3HOXR1 (Fe(III)hydroxamate reductase): Flavin adenine dinucleotide oxidized + 2 Fe2+ mitochondria + 2 Fe(III)hydoxamate, unloaded + 2 H+ = Flavin adenine dinucleotide reduced + 2 Fe(III)hydroxamate
